Organism: Aspergillus oryzae (strain ATCC 42149 / RIB 40) (Yellow koji mold)

Member: E3 ubiquitin-protein ligase bre1, gene bre1, UniProt Q2U9B0, EC 2.3.2.27
  S-ubiquitinyl-[E2 ubiquitin-conjugating enzyme]-L-cysteine + [acceptor protein]-L-lysine = [E2 ubiquitin-conjugating enzyme]-L-cysteine + N(6)-ubiquitinyl-[acceptor protein]-L-lysine.
  Location: Nucleus
  Function: E3 ubiquitin-protein ligase that mediates monoubiquitination of histone H2B to form H2BK123ub1. H2BK123ub1 gives a specific tag for epigenetic transcriptional activation and is also a prerequisite for H3K4me and H3K79me formation.
Member: Probable E3 ubiquitin-protein ligase hulA, gene hulA, UniProt Q2UBP1, EC 2.3.2.26
  S-ubiquitinyl-[E2 ubiquitin-conjugating enzyme]-L-cysteine + [acceptor protein]-L-lysine = [E2 ubiquitin-conjugating enzyme]-L-cysteine + N(6)-ubiquitinyl-[acceptor protein]-L-lysine.
  Location: Cytoplasm
Member: Probable E3 ubiquitin ligase complex SCF subunit sconB, gene sconB, UniProt Q2UFN8
  Function: Component of the SCF(sconB) E3 ubiquitin ligase complex involved in the regulation of sulfur metabolite repression, probably by mediating the inactivation or degradation of the metR transcription factor.
Member: E3 ubiquitin ligase complex SCF subunit sconC, gene sconC, UniProt Q5KU00
  Function: Essential component of the SCF (SKP1-CUL1-F-box protein) E3 ubiquitin ligase complexes, which mediate the ubiquitination and subsequent proteasomal degradation of target proteins. Controls sulfur metabolite repression, probably by mediating the inactivation or degradation of the metR transcription factor (By similarity).

Pathway: protein ubiquitination (protein modification) in Aspergillus oryzae (strain ATCC 42149 / RIB 40) (Yellow koji mold).
